Gluconeogenesis
Type: phenotype
Organism: Homo sapiens
Identifier: SIGNOR-PH35

Targets:
- Gluconeogenesis (phenotype) up-regulates α-D-glucose (small molecule). PMID 12093795